# The Vibrio Holin (Vibrio Holin) Family (TC 1.E.30)

Transporter Classification Database family. Class 1: Channels/Pores; subclass 1.E: Holins.

Members of the Vibrio Holin family are short (45 - 50 aas) with a single N-terminal TMS. One of them is part of the lysis system of the lipid-containing double-stranded DNA bacteriophage PM2 infecting Gram-negative marine Pseudoalteromonas species (Krupovic et al. 2007). Phage PM2 uses a novel system to disrupt the infected cell. The Gp-K protein is needed for the permeabilization of the cytoplasmic membrane and appears to play the role of a typical holin. It has 53 aas and 1 transmembrane domain (TMD)]. Unlike other bacteriophages studied, PM2 relies on lytic factors of a cellular origin for digestion of the peptidoglycan. Another protein, Gp-l (51 aa, no TMDs), is needed for disruption of the outer membrane, which is highly rigidified by the divalent cations abundant in the marine environment. Gp-l has no precedent in other phage lytic systems studied so far, but is present in genomes of other bacterial viruses suggesting that the same system might be used by other phages and is not unique to PM2.